Regulated entity: GH1
Type: protein
Organism: Homo sapiens
Identifier: P01241
Protein name: Somatotropin

Curated causal relations that act on it:
- POU1F1 (Pituitary-specific positive transcription factor 1) increases the expression of GH1 by transcriptional regulation (indirect).
  Evidence (PMID 15998782; Homo sapiens): Such findings are consistent with the existence, in humans, of an LHX4-driven pathway leading to the expression of GH through transcriptional activation of POU1F1.
- ZNF292 (Zinc finger protein 292) increases the expression of GH1 by transcriptional regulation.
  Evidence (PMID 10687855; Rattus norvegicus): Rat Zn-15 is a transcription factor activating GH gene expression by synergistic interactions with Pit-1, named for 15 DNA-binding zinc fingers, including fingers IX, X, and XI that are responsible for GH promoter binding.